Ortholog: phosphoethanolamine N-methyltransferase
KEGG ortholog K05929
Symbol: NMT
EC: 2.1.1.103

Reactions catalysed:
  S-Adenosyl-L-methionine + Ethanolamine phosphate <=> S-Adenosyl-L-homocysteine + N-Methylethanolamine phosphate (R02037)
  S-Adenosyl-L-methionine + N-Methylethanolamine phosphate <=> S-Adenosyl-L-homocysteine + Phosphodimethylethanolamine (R06868)
  S-Adenosyl-L-methionine + Phosphodimethylethanolamine <=> S-Adenosyl-L-homocysteine + Choline phosphate (R06869)

Pathways:
  Glycerophospholipid metabolism (map00564)

Functional classification:
  Enzymes > 2. Transferases > 2.1  Transferring one-carbon groups > 2.1.1  Methyltransferases > 2.1.1.103  phosphoethanolamine N-methyltransferase

Genes in model organisms:
  Caenorhabditis elegans (nematode): pmt-2, pmt-1
  Arabidopsis thaliana (thale cress): PMEAMT, AT1G73600, XPL1
  Danio rerio (zebrafish): pmt
  Oryza sativa japonica (Japanese rice): 4323890, 4339516

Cross-references:
  GO: 0000234

References:
  Bolognese CP and McGraw P. The isolation and characterization in yeast of a gene for Arabidopsis S-adenosylmethionine:phospho-ethanolamine N-methyltransferase. Plant Physiol 124:1800-13 (2000) doi:10.1104/pp.124.4.1800
  Wu S et al. Cloning, characterization, and transformation of the phosphoethanolamine N-methyltransferase gene (ZmPEAMT1) in maize (Zea mays L.). Mol Biotechnol 36:102-12 (2007) doi:10.1007/s12033-007-0009-1
  Pessi G et al. A pathway for phosphatidylcholine biosynthesis in Plasmodium falciparum involving phosphoethanolamine methylation. Proc Natl Acad Sci U S A 101:6206-11 (2004) doi:10.1073/pnas.0307742101
